Euphornin
KEGG compound C19991

Properties:
  Formula: C33H44O9
  Exact mass: 584.2985
  Mol weight: 584.70

Classification:
  Phytochemical compounds > Terpenoids > Diterpenoids (C20) > Others
  Natural toxins > Phytotoxins > Terpenoids > Diterpenoids

Cross-references:
  CAS: 80454-47-3
  PubChem: 135626457
  KNApSAcK: C00030232
